Reaction: mannose-(inositol-P)2-ceramide, ceramide-3 (26C), yeast-specific (MNXM12207) + 1,2-Diacylglycerol, yeast-specific (MNXM90149) = 1-Phosphatidyl-myo-inositol (MNXM730340) + mannose-inositol phosphorylceramide, ceramide-3 (26C) (MNXM8863)
Not balanced or not checked.
Compounds:
- mannose-(inositol-P)2-ceramide, ceramide-3 (26C), yeast-specific (MNXM12207; seedM:cpd15258)
- 1,2-Diacylglycerol, yeast-specific (MNXM90149; seedM:cpd15192)
- 1-Phosphatidyl-myo-inositol (MNXM730340; seedM:cpd11822)
- mannose-inositol phosphorylceramide, ceramide-3 (26C) (MNXM8863; seedM:cpd15264)

The same reaction in each source database:
- ModelSEED: 0.01 1-Phosphatidyl-myo-inositol + 0.01 mannose-inositol phosphorylceramide, ceramide-3 (26C) = 0.01 1,2-Diacylglycerol, yeast-specific + 0.01 mannose-(inositol-P)2-ceramide, ceramide-3 (26C), yeast-specific

Names: mannose-(inositol-P)2-ceramide synthase (ceramide-3, 26C), yeast-specific; MIP2CS326_SC

Source identifiers: ModelSEED rxn09588
MetaNetX MNXR144662
